Pathway figure: Stimulatory effects of the degradation products from Mg-Ca-Sr alloy on the osteogenesis through regulating ERK signaling pathway
Paper: Stimulatory effects of the degradation products from Mg-Ca-Sr alloy on the osteogenesis through regulating ERK signaling pathway. Mei Li, et al. Sci Rep. 2016;6:32323. PMC5007487, F11
Possible Mus musculus genes, matched automatically to the figure's text: ras, Runx2, Casr

Caption: The alloys release Mg2+, Ca2+ and Sr2+. Mg2+ could bind to the subunit of integrins and then activate MEK/ERK pathway. Ca2+ and Sr2+ could promote osteogenic gene expression via binding to calcium-sensing receptor (CaSR) and activating ERK signaling pathway through Ras/Raf/MEK/ERK pathway.
